Type: metabolite, approved drug

Targets:
CatSper1 [CATSPER1] (activator, full agonist, non-selective; pEC50 6.3; human; PMID 21412339)
CatSper2 [CATSPER2] (activator, full agonist; pEC50 6.3; human; PMID 21412339)
CatSper3 [CATSPER3] (activator, full agonist; pEC50 6.3; human; PMID 21412339)
CatSper4 [CATSPER4] (activator, full agonist; pEC50 6.3; human; PMID 21412339)
DP1 receptor [PTGDR] (agonist, full agonist; pKi 6.5-7.0; human; PMID 7642548, 9579725, 10634944)
DP2 receptor [PTGDR2] (agonist, full agonist; pKi 5.3; human; PMID 12466225)
DP2 receptor [Ptgdr2] (agonist, full agonist; pKi 5.5; mouse; PMID 12721327)
EP1 receptor [Ptger1] (agonist, full agonist; pKi 7.7; mouse; PMID 9313928, 10746663)
EP1 receptor [Ptger1] (agonist, full agonist; pKi 7.7; rat; PMID 9537820)
EP1 receptor [PTGER1] (agonist, full agonist; pKi 7.3-8.0; human; PMID 10634944)
EP2 receptor [Ptger2] (agonist, full agonist; pKi 7.4-7.9; mouse; PMID 9313928, 10746663, 14607240)
EP2 receptor [Ptger2] (agonist, full agonist; pKi 8.2; rat; PMID 9537820)
EP2 receptor [PTGER2] (agonist, full agonist; pKi 7.5-8.3; human; PMID 16604093, 10634944, 10462542)
EP3 receptor [PTGER3] (agonist, full agonist; pKd 8.7; human; EP3-II & -III isoforms; PMID 18632791)
EP3 receptor [Ptger3] (agonist, full agonist; pKi 9.0; rat; PMID 9537820)
EP3 receptor [Ptger3] (agonist, full agonist; pKi 9.1; mouse; PMID 9313928)
EP3 receptor [PTGER3] (agonist, full agonist; pKi 9.5; human; EP3-III isoform; PMID 10634944)
EP3 receptor [Ptger3] (agonist, full agonist; pKd 8.3-9.1; rat; EP3α isoform; PMID 9537820, 15937517, 18632791)
EP3 receptor [Ptger3] (agonist, full agonist; pKd 8.9; mouse; PMID 9313928)
EP3 receptor [PTGER3] (agonist, full agonist; pKd 8.2-9.1; human; EP3-I isoform; PMID 16604093, 22480736, 18632791)
EP3 receptor [Ptger3] (agonist, full agonist; pKd 7.8-8.4; rat; EP3β isoform; PMID 8076679, 15937517)
EP3 receptor [Ptger3] (agonist, full agonist; pEC50 9.4; rat; EP3α isoform; PMID 9537820)
EP3 receptor [Ptger3] (agonist, full agonist; pKd 9.0; rat; EP3γ isoform; PMID 18632791)
EP4 receptor [PTGER4] (agonist, full agonist; pEC50 6.0; human; PMID 19584306)
EP4 receptor [Ptger4] (agonist, full agonist; pKi 8.5-8.7; mouse; PMID 9313928, 10746663)
EP4 receptor [PTGER4] (agonist, full agonist; pKi 8.1-9.1; human; PMID 16604093, 10634944, 10462542, 10952683, 17495127)
EP4 receptor [Ptger4] (agonist, full agonist; pKd 8.6; mouse; PMID 9313928)
EP4 receptor [Ptger4] (agonist, full agonist; pKi 9.0; rat; PMID 9537820)
FP receptor [PTGFR] (agonist, full agonist; pKi 6.4-6.9; human; PMID 10634944, 12519077)
FP receptor [Ptgfr] (agonist, full agonist; pKi 7.0; mouse; PMID 9313928)
TP receptor [TBXA2R] (agonist, full agonist; pKi 4.5; human; PMID 10634944)

Ligand: PGE2